25-hydroxycholesterol 7-alpha-hydroxylase (gene CYP7B1, UniProt O75881, HMDBP01629, locus 8q21.3); also called Cytochrome P450 7B1, Oxysterol 7-alpha-hydroxylase

Organism: Homo sapiens
EC: 1.14.14.26, 1.14.14.29
Location: Peripheral membrane protein; Peripheral membrane protein; Endoplasmic reticulum membrane; Microsome membrane
General function: Involved in monooxygenase activity
Domains: p450 (PF00067)

Reactions
reaction R07209 (experimental data)
reaction R07372 (experimental data)
3beta-Hydroxy-5-cholestenoic acid + Oxygen + NADPH+Hydrogen Ion = 3beta,7alpha-Dihydroxy-5-cholestenoate + NADP+Water (experimental data; R08727)
reaction R08943 (experimental data)

Pathways
27-Hydroxylase Deficiency (SMP00720); bile acid biosynthesis; Cerebrotendinous Xanthomatosis (CTX) (SMP00315); Congenital Bile Acid Synthesis Defect Type II (SMP00314); Congenital Bile Acid Synthesis Defect Type III (SMP00318); Familial Hypercholanemia (FHCA) (SMP00317); Primary bile acid biosynthesis (map00120); Primary bile acid biosynthesis (map00120); Steroid hormone biosynthesis (map00140); Zellweger Syndrome (SMP00316)

Associated metabolites
Heme; NADP; NADPH; Cholest-5-ene; 25-Hydroxycholesterol; Epiandrosterone; 7a-Hydroxydehydroepiandrosterone (PMID 17467270); 3beta-Hydroxy-5-cholestenoic acid; 3beta,7alpha-Dihydroxy-5-cholestenoate; Oxygen; Water; 7-a,25-Dihydroxycholesterol; 7-a,27-Dihydroxycholesterol; 27-Hydroxycholesterol; Hydrogen Ion; Pregnenolone; 7alpha-Hydroxypregnenolone; Bile acid

Gene Ontology
Biological process: prostate gland epithelium morphogenesis; positive regulation of epithelial cell proliferation; negative regulation of intracellular estrogen receptor signaling pathway; memory; response to cAMP; cholesterol metabolic process; circadian rhythm; xenobiotic metabolic process; cell death; response to drug; bile acid biosynthetic process
Cellular component: endoplasmic reticulum membrane
Function: heme binding; cation binding; metal ion binding; binding; catalytic activity; transition metal ion binding; oxidoreductase activity; electron carrier activity; iron ion binding; ion binding; monooxygenase activity
Molecular function: iron ion binding; electron carrier activity; heme binding; oxysterol 7-alpha-hydroxylase activity; 25-hydroxycholesterol 7alpha-hydroxylase activity

References
PMID 15489334, PMID 9802883, PMID 10588945, PMID 18252231